Transferred to 1.14.14.140
EC 1.14.13.87
Class: Oxidoreductases > Acting on paired donors, with incorporation or reduction of molecular oxygen > With NADH or NADPH as one donor, and incorporation of one atom of oxygen into the other donor

## Comment
* Transferred entry: licodione synthase. Now EC 1.14.14.140, licodione synthase

## History
* EC 1.14.13.87 created 2004, deleted 2018
